Candidate Homo sapiens genes, from OCR of the figure and alias matching: RGS6, ATM, MDM2

Caption: The anti-tumor activity of DXR is mediated by its ability to activate DDR, especially the ATM-p53 pathway, which ultimately leads to apoptosis of severely damaged cells. Our study reveals an essential role of RGS6 in DXR-induced activation of the ATM-p53 pathway. RGS6 promotes DXR-induced generation of ROS, which directly activates the ATM-p53 pathway. RGS6 might also promote ROS-induced activation of ATM as loss of RGS6 in MEFs had a greater effect on DXR-induced ATM activation than DXR-induced ROS generation. In contradiction to the canonical theory that DXR activates ATM primarily by promoting DNA damage (DSBs) either directly or indirectly (via ROS), our study shows that the major mechanism by which DXR activates ATM DXR is via ROS (black arrows) and that DNA damage has only a minor effect (grey arrow) on ATM activation.
Paper: Regulator of G Protein Signaling 6 (RGS6) Mediates Doxorubicin-induced ATM and p53 Activation by a Reactive Oxygen Species (ROS)-dependent Mechanism. Jie Huang, et al. Cancer Res. ;71(20):6310-6319. PMC3196377, F6
Pathway figure: Regulator of G Protein Signaling 6 (RGS6) Mediates Doxorubicin-induced ATM and p53 Activation by a Reactive Oxygen Species (ROS)-dependent Mechanism
